Automatic matches of the figure's words to Homo sapiens gene names (unchecked): MAPK12, MAPK13, MAPK8, MAPK10, MAPK1, MAPK9, ESS2, MAPK11, MAPK3, PAM, MAPK14, MMP9

Caption: Mechanisms of anti-metastatic effect of PAM. ROS in PAM diffuses into ES2 cells and down-regulats MMP-9 expression via inhibiting of MAPK pathway, supressing cancer cell adhesion, migration and invasion onto mesothelial cells lining the peritoneal cavity. Finally, PAM prevents intraperitoneal metastasis.
Paper: Novel Intraperitoneal Treatment With Non-Thermal Plasma-Activated Medium Inhibits Metastatic Potential of Ovarian Cancer Cells. Kae Nakamura, et al. Sci Rep. 2017;7:6085. PMC5519696, Figure 9
Pathway figure: Anti-metastatic effect of PAM
